Reaction: PMF [side 1] + (5-hydroxyindol-3-yl)acetaldehyde [side 1] + NH4(+) [side 1] + H2O2 [side 1] = PMF [side 2] + serotonin [side 1] + O2 [side 1] + H2O [side 1]
Mass and charge balanced. Transport between compartments.
Compounds:
- PMF (MNXM01; mnx:PMF), H, charge 1, SMILES [H+]
- (5-hydroxyindol-3-yl)acetaldehyde (MNXM1057; chebi:50157), C10H9NO2, charge 0, SMILES O=CCC1=CNC2=CC=C(O)C=C12
- NH4(+) (MNXM729302; chebi:28938), H4N, charge 1, SMILES [H][N+]([H])([H])[H]
- H2O2 (MNXM732620; chebi:16240), H2O2, charge 0, SMILES [H]OO[H]
- serotonin (MNXM357; chebi:350546), C10H13N2O, charge 1, SMILES [NH3+]CCC1=CNC2=C1C=C(O)C=C2
- O2 (MNXM735438; chebi:15379), O2, charge 0, SMILES O=O
- H2O (WATER; mnx:WATER), H2O, charge 0, SMILES [H]O[H]

The same reaction in each source database:
- BiGG: H+ [cytosol] + Hydrogen peroxide [cytosol] + Ammonium [cytosol] + 5-Hydroxyindoleacetaldehyde [cytosol] = H2O H2O [cytosol] + O2 O2 [cytosol] + H+ [periplasm] + Serotonin [cytosol]

Names: RXN-10778

Source identifiers: BiGG 5HOXINOXDA_1
MetaNetX MNXR154060
